OptFlux repository model iMZ1055: Glycan biosynthesis and metabolism
Organism: an organism that the file does not name
19 reactions and 16 genes.

reaction | equation | compartment | EC | gene rule | PMID
RxnBME0464: glutamate racemase | L-Glutamate <-> D-Glutamate | cytoplasm | 5.1.1.3 | BMWSH_0546 | -
RxnBME0466: UDP-N-acetylmuramoylalanine-D-glutamate ligase | ATP + D-Glutamate + UDP-N-acetylmuramoyl-L-alanine -> H+ + ADP + Orthophosphate + UDP-N-acetylmuramoyl-L-alanyl-D-glutamate | cytoplasm | 6.3.2.9 | BMWSH_0949 | -
RxnBME0467: UDP-N-acetylmuramoylalanyl-D-glutamate-2,6-diaminopimelate ligase | ATP + meso-2,6-Diaminoheptanedioate + UDP-N-acetylmuramoyl-L-alanyl-D-glutamate -> H+ + ADP + Orthophosphate + UDP-N-acetylmuramoyl-L-alanyl-D-gamma-glutamyl-meso-2,6-diaminopimelate | cytoplasm | 6.3.2.13 | BMWSH_0947 | -
RxnBME0469: UDP-N-acetylmuramoylalanyl-D-glutamyl-2,6-diaminopimelate-D-alanyl-D-alanine ligase | ATP + UDP-N-acetylmuramoyl-L-alanyl-D-gamma-glutamyl-meso-2,6-diaminopimelate + D-Alanyl-D-alanine -> H+ + ADP + Orthophosphate + UDP-N-acetylmuramoyl-L-alanyl-D-glutamyl-6-carboxy-L-lysyl-D-alanyl-D-alanine | cytoplasm | 6.3.2.10 | BMWSH_5012 | -
RxnBME0470: phospho-N-acetylmuramoyl-pentapeptide-transferase | UDP-N-acetylmuramoyl-L-alanyl-D-glutamyl-6-carboxy-L-lysyl-D-alanyl-D-alanine + di-trans,poly-cis-Undecaprenyl phosphate -> UDP-N-acetylmuramoyl-L-alanyl-D-glutamyl-meso-2,6-diaminopimeloyl-D-alanyl-D-alanine + Undecaprenyl-diphospho-N-acetylmuramoyl-L-alanyl-D-glutamyl-meso-2,6-diaminopimeloyl-D-alanyl-D-alanine | cytoplasm | 2.7.8.13 | BMWSH_0948 | -
RxnBME0471: UDP-N-acetylglucosamine-N-acetylmuramyl-(pentapeptide) pyrophosphoryl-undecaprenol N-acetylglucosamine transferase | UDP-N-acetyl-D-glucosamine + Undecaprenyl-diphospho-N-acetylmuramoyl-L-alanyl-D-glutamyl-meso-2,6-diaminopimeloyl-D-alanyl-D-alanine -> H+ + UDP + Undecaprenyl-diphospho-N-acetylmuramoyl-(N-acetylglucosamine)-L-alanyl-D-glutamyl-meso-2,6-diaminopimeloyl-D-alanyl-D-alanine | cytoplasm | 2.4.1.227 | BMWSH_2149 | -
RxnBME0472: Peptidoglycan subunit synthesis | Undecaprenyl-diphospho-N-acetylmuramoyl-(N-acetylglucosamine)-L-alanyl-D-glutamyl-meso-2,6-diaminopimeloyl-D-alanyl-D-alanine -> H+ + Peptidoglycan subunit + di-trans,poly-cis-Undecaprenyl diphosphate | cytoplasm | - | - | -
RxnBME0473: undecaprenyl-diphosphatase | H2O + di-trans,poly-cis-Undecaprenyl diphosphate -> H+ + Orthophosphate + di-trans,poly-cis-Undecaprenyl phosphate | cytoplasm | 3.6.1.27 | BMWSH_0245 or BMWSH_2050 or BMWSH_4794 or BMWSH_4906 | -
RxnBME0465: UDP-N-acetylmuramate-alanine ligase | L-Alanine + ATP + UDP-N-acetylmuramate -> H+ + ADP + Orthophosphate + UDP-N-acetylmuramoyl-L-alanine | cytoplasm | 6.3.2.8 | BMWSH_0423 | -
RxnBME0468: D-AlanineD-Alanine ligase | ATP + 2 D-Alanine -> H+ + ADP + Orthophosphate + D-Alanyl-D-alanine | cytoplasm | 6.3.2.4 | BMWSH_5013 | -
RxnBME0474: glycerol-3-phosphate cytidylyltransferase | H+ + sn-Glycerol 3-phosphate + CTP -> Diphosphate + CDP-glycerol | cytoplasm | - | - | -
RxnBME0475: glycerol teichoic acid (n=45), unlinked, unsubstituted | UDP-N-acetyl-D-glucosamine + UDP-N-acetyl-D-mannosamine + 45 CDP-glycerol -> 46 H+ + UDP + UDP-N-acetylmuramoyl-L-alanyl-D-glutamyl-meso-2,6-diaminopimeloyl-D-alanyl-D-alanine + 45 CMP + glycerol teichoic acid (n=45), unlinked, unsubstituted | cytoplasm | - | BMWSH_0150 or BMWSH_0153 | -
RxnBME0476: glycerol teichoic acid (n=45), unlinked, D-ala substituted | 45 H2O + 45 ATP + 45 D-Alanine + UDP-N-acetyl-D-glucosamine + UDP-N-acetyl-D-mannosamine + 45 CDP-glycerol -> 91 H+ + 45 AMP + 45 Diphosphate + UDP + UDP-N-acetylmuramoyl-L-alanyl-D-glutamyl-meso-2,6-diaminopimeloyl-D-alanyl-D-alanine + 45 CMP + glycerol teichoic acid (n=45), unlinked, D-ala substituted | cytoplasm | - | BMWSH_0150 or BMWSH_0153 | -
RxnBME0477: glycerol teichoic acid (n=45), unlinked, glucose substituted | H2O + 45 UDP-glucose + UDP-N-acetyl-D-glucosamine + UDP-N-acetyl-D-mannosamine + 45 CDP-glycerol -> 91 H+ + 46 UDP + UDP-N-acetylmuramoyl-L-alanyl-D-glutamyl-meso-2,6-diaminopimeloyl-D-alanyl-D-alanine + 45 CMP + glycerol teichoic acid (n=45), unlinked, glucose substituted | cytoplasm | - | BMWSH_0150 or BMWSH_0153 | -
RxnBME0479: lipoteichoic acid synthesis (n=24) or  linked or  glucose substituted | 2400 UDP-glucose + 2400 CDP-glycerol + diglucosyl-1,2 diacylglycerol -> 4800 H+ + 2400 UDP + 2400 CMP + lipoteichoic acid (n=24), linked, glucose substituted | cytoplasm | - | - | -
RxnBME0480: lipoteichoic acid synthesis (n=24) or  linked or  N-acetylglucosamine substituted | 2400 UDP-N-acetyl-D-glucosamine + 2400 CDP-glycerol + diglucosyl-1,2 diacylglycerol -> 4800 H+ + 2400 UDP + 2400 CMP + lipoteichoic acid (n=24), linked, N-acetyl-D-glucosamine | cytoplasm | - | - | -
RxnBME0481: lipoteichoic acid synthesis (n=24), unliked, D-alanine substituted | 2400 H2O + 2400 ATP + 2400 D-Alanine + 2400 CDP-glycerol + diglucosyl-1,2 diacylglycerol -> 4800 H+ + 2400 AMP + 2400 Diphosphate + 2400 CMP + lipoteichoic acid (n=24), linked, D-alanine substituted | cytoplasm | - | - | -
RxnBME0482: lipoteichoic acid synthesis (n=24) or  linked or  unsubstituted | 2400 CDP-glycerol + diglucosyl-1,2 diacylglycerol -> 2400 H+ + 2400 CMP + lipoteichoic acid (n=24), linked, unsubstituted | cytoplasm | - | - | -
RxnBME0478: minor teichoic acid synthesis (n=30) | 30 H2O + 30 UDP-glucose + 30 UDP-N-acetyl-D-galactosamine -> 60 H+ + 30 UDP + 30 UDP-N-acetylmuramoyl-L-alanyl-D-glutamyl-meso-2,6-diaminopimeloyl-D-alanyl-D-alanine + minor teichoic acid (acetylgalactosamine glucose phosphate, n=30) | cytoplasm | - | BMWSH_p10047 or BMWSH_p10051 | -

Genes: BMWSH_0546, BMWSH_0423, BMWSH_0949, BMWSH_0947, BMWSH_5013, BMWSH_5012, BMWSH_0948, BMWSH_2149, BMWSH_0245, BMWSH_2050, BMWSH_4794, BMWSH_4906, BMWSH_0150, BMWSH_0153, BMWSH_p10047, BMWSH_p10051